MNXR158084: Transport of Methylmalonate, Antiport with Sulphate

Reaction: methylmalonate (MNXM1572) [side 1] + sulfate (MNXM58) [side 2] = methylmalonate (MNXM1572) [side 2] + sulfate (MNXM58) [side 1]
Mass and charge balanced. Transport between compartments.

The same reaction in each source database:
- BiGG HC00900t2 (Transport of Methylmalonate, Antiport with Sulphate): Sulfate [cytosol] + Methylmalonate [extracellular] = Sulfate [extracellular] + Methylmalonate [cytosol]
- VMH HC00900t2: sulfate [extracellular] + Methylmalonate [cytosol] => sulfate [cytosol] + Methylmalonate [extracellular]
